A pathway in Homo sapiens.

How the pathway is wired:
- SARS-CoV-2 spike -| ACE2
- ACE2 -| Angiotensin II
- Angiotensin II -> AT1R (AGTR1)
- Angiotensin II -> AT2R (AGTR2)
- AT1R (AGTR1) => [Lung injury]
- AT2R (AGTR2) -| [Lung injury]
- ACE -> Angiotensin II

Members (5): AGTR1, S, ACE2, ACE, AGTR2

Compounds: Angiotensin II

This is the pathway: Downregulation of ACE2 by SARS-CoV-2 spike protein
Homo sapiens pathway, WikiPathways WP4799
Classified as: disease pathway; COVID-19; viral infectious disease; respiratory failure

Schematic diagram of the renin-angiotensin system in acute lung failure and proposed SARS-CoV action. The renin-angiotensin system has a crucial role in severe acute lung injury and the SARS-CoV receptor ACE2 has a protective role in acute lung failure. Because ACE2 is a crucial SARS-CoV receptor, SARS-CoV Spike protein binding to ACE2 downmodulates ACE2 expression, and loss of ACE2 expression results in severe acute respiratory failure. The AT1R is the crucial receptor that mediates AngII-induced vascular permeability and severe acute lung injury.  SARS-CoV Spike–mediated lung failure can be rescued by inhibition of AT1R. This research was done in in vivo mice cells.

Linked pathways: Lung injury
References:
- Kuba K et al. (2005) A crucial role of angiotensin converting enzyme 2 (ACE2) in SARS coronavirus-induced lung injury. Nat Med. PMID 16007097